Regulated operon: phoA
Species: Bacillus subtilis 168
Database: DBTBS 4.1

Genes
Genes Synonyms Direction Genome position Function COG ID
phoA phoAIV - 1017083..1018468 COG1785P

Operon evidence: Northern blotting (1.46 kb transcript)
Reference: Allenby NE, et al. (2005)

Promoters

Binding factor Regulation Location Absolute position Binding seq.(cis-element) Experimental evidence
PhoP Positive -87:-20 1018505..1018573 GCGTTTTTTCATTTCCTTACAAGGCTTTACTTATTGTTTACATGATCAACAGCCGCATTTAACAAAGTT Liu W, et al. (1998): DP GS RO FT
Allenby NE, et al. (2005): DB AR NB
SigA Promoter -53:+17 1018471..1018540 TTGTTTACATGATCAACAGCCGCATTTAACAAAGTTTCCCTAACATGATAAACGGAATACATTAAAGGAG Hulett FM, et al. (1994): PE
TenA Positive ND ND ND Pang AS, et al. (1991): DB

Terminator

Terminator sequence Absolute position Position from stop codon Free energy [kcal/mol] Downstream of
TAAAAAGGATGCAGAACGCTGCATCCTCTTTTTTATAAATATC
     >>>>>>>>>    <<<<<<<<<
1017059..1017080
3..24
-16.8
phoA
